OPN1SW: pathway-derived functional interactions
Reactome functional interaction network. Organism: Homo sapiens.

- OPN1SW acts on [catalysis, same complex, shared input] GNAT1, GNAT2, GNB1, GNG2.
- OPN1SW acts on and is acted on by [catalysis, shared input] OPN1LW, RHO.
- OPN1SW is functionally linked, without direction, to [same reaction] OPN1MW3.